Organism: Plasmodium knowlesi (strain H)

Sub-pathway: AMP from IMP
Step 1 of 2: Adenylosuccinate synthetase, gene PKH_111670, UniProt B3L781, EC 6.3.4.4
  IMP + L-aspartate + GTP = N(6)-(1,2-dicarboxyethyl)-AMP + GDP + phosphate + 2 H(+) [RHEA:15753]
  Cofactors: Mg(2+)
  Location: Cytoplasm
  Evidence for the pathway: by sequence model

Pathway: AMP biosynthesis via de novo pathway (purine metabolism) in Plasmodium knowlesi (strain H).
